Pyruvate fermentation to lactate in Notothenia neglecta (Yellowbelly rockcod) (Notothenia coriiceps neglecta)

Class: Fermentation

Sub-pathway: (S)-lactate from pyruvate
Step 1 of 1: L-lactate dehydrogenase A chain, gene ldha, UniProt O93539, EC 1.1.1.27
  (S)-lactate + NAD(+) <=> pyruvate + NADH + H(+) [RHEA:23444]
  Location: Cytoplasm
  Function: Interconverts simultaneously and stereospecifically pyruvate and lactate with concomitant interconversion of NADH and NAD(+).
  Evidence for the pathway: by similarity
